EC 3.5.1.31: formylmethionine deformylase (BRENDA)
Reaction: N-formyl-L-methionine + H2O = formate + L-methionine
Class: Hydrolases > Acting on carbon-nitrogen bonds, other than peptide bonds > In linear amides
Synonyms: N-formyl-L-methionine deformylase
KEGG pathways: Cysteine and methionine metabolism; Glyoxylate and dicarboxylate metabolism

Ackerman, S.K.; Douglas, S.D. N-Formyl-L-methionine deformylase activity in human leucocytes and platelets (1979), Biochem. J., 182, 885-887.
Organisms: Homo sapiens
Natural substrates and products: the enzyme may be important in modulation of neutrophil responses to chemoattractant formylmethionyl peptides or similar compounds
Substrates and products: N-formyl-L-methionine + H2O -> formate + L-methionine
Metals and ions: Co2+ (0.1 mM, 7-10fold stimulation)
Inhibitors (-): 1,10-phenanthroline (2 mM, 90-100% inhibition); dithiothreitol (2 mM, 90-100% inhibition); EDTA (2 mM, 65-80% inhibition); phenylmethanesulfonyl fluoride (2 mM, 10% inhibition)
Localisation: cytoplasm
Source tissue: leukocyte; platelet
pH optimum: activity in 0.1 M Tris buffer is 10fold lower than in 0.1 M phosphate buffer, pH 8.5; 7.5
pH range: 6.5-9.5 (pH 6.5: about 75% of maximal activity, pH 9.5: about 50% of maximal activity)

Grisolia, S.; Reglero.A.; Rivas, J. N-Formyl-methionine deformylase of animal tissues (1977), Biochem. Biophys. Res. Commun., 77, 237-244.
Organisms: Bos taurus, Gallus gallus, Rattus norvegicus, Sus scrofa
Substrates and products: N-formyl-alanine + H2O -> formate + alanine (at 2-7% of the activity with N-formyl-methionine, depending on tissue) [Rattus norvegicus]; N-formyl-L-methionine + H2O -> formate + L-methionine [Gallus gallus, Rattus norvegicus, Sus scrofa, Bos taurus]; N-formyl-leucine + H2O -> formate + leucine (at 0.8-12% of the activity with N-formyl-methionine, depending on tissue) [Rattus norvegicus]
KM: 3.3 mM for N-formyl-methionine (enzyme from spleen) [Rattus norvegicus]; 5 mM for N-formyl-methionine (enzyme from brain, heart or muscle) [Rattus norvegicus]; 6.5 mM for N-formyl-methionine (enzyme from kidney) [Rattus norvegicus]; 12.5 mM for N-formyl-methionine (enzyme from liver) [Rattus norvegicus]
Source tissue: brain [Rattus norvegicus, Bos taurus]; heart [Rattus norvegicus]; kidney [Rattus norvegicus, Sus scrofa]; liver [Gallus gallus, Rattus norvegicus]; muscle [Rattus norvegicus]; spleen [Rattus norvegicus]
pH optimum: 27% more active with phosphate than with Tris-Cl- buffer [Rattus norvegicus]; 7.4 [Gallus gallus, Rattus norvegicus, Sus scrofa, Bos taurus]

Aronson, J.N.; Lugay, J.C. N-Formylmethionine deformylase from Euglena gracilis (1969), Biochem. Biophys. Res. Commun., 34, 311-314.
Organisms: Euglena gracilis
Natural substrates and products: the enzyme might indirectly be involved in protein biosynthesis
Substrates and products: no activity with N-formyl-L-methionyl-L-Ala; N-formyl-L-methionine + H2O -> formate + L-methionine
KM: 3.8 mM for N-formyl-methionine
Specific activity: 2.68 µmol/min/mg